A human disease entry

## Genes
  (MMD1) DYSF (dysferlin)
  (MMD3) ANO5 (anoctamin 5)

## Pathways
  Efferocytosis (hsa04148)

## Networks
  Efferocytosis (nt06535)

The disease described above: Miyoshi muscular dystrophy
KEGG disease H01965
Also called: Miyoshi myopathy
Category: Nervous system disease; Musculoskeletal disease

Miyoshi muscular dystrophy (MMD) is a rare autosomal recessive distal myopathy characterized by weakness and atrophy that begins in the posterior compartment muscles of the legs. The onset of symptoms is in young adulthood and often begins with the inability to toe walk. Miyoshi muscular dystrophy 1 (MMD1) is caused by mutations in the dysferlin gene. Recently, anoctamin 5 (ANO5) was also identified, causing Miyoshi muscular dystrophy 3 (MMD3).

## Parent group
  Distal myopathy

## Classification
  Human diseases in ICD-11 classification > 08 Diseases of the nervous system > Diseases of neuromuscular junction or muscle > Primary disorders of muscles > 8C75  Distal myopathies
  Pathway-based classification of diseases > Cellular process > nt06535  Efferocytosis

## Cross-references
  ICD-11: 8C75
  MeSH: C537480 C567646 C567645
  OMIM: 254130 613318 613319

## References
  Rowin J et al. Prominent inflammatory changes on muscle biopsy in patients with Miyoshi myopathy. Neuromuscul Disord 9:417-20 (1999) doi:10.1016/s0960-8966(99)00041-3
  Ten Dam L et al. Comparing clinical data and muscle imaging of DYSF and ANO5 related muscular dystrophies. Neuromuscul Disord 24:1097-102 (2014) doi:10.1016/j.nmd.2014.07.004
  Liu J et al. Dysferlin, a novel skeletal muscle gene, is mutated in Miyoshi myopathy and limb girdle muscular dystrophy. Nat Genet 20:31-6 (1998) PMID:9731526 [MMD1]
  Bolduc V et al. Recessive mutations in the putative calcium-activated chloride channel Anoctamin 5 cause proximal LGMD2L and distal MMD3 muscular dystrophies. Am J Hum Genet 86:213-21 (2010) PMID:20096397 [MMD3]
